Pathway: protein lipoylation via endogenous pathway
Organism: Staphylococcus aureus (strain MRSA252)

Class: Protein modification

Sub-pathway: protein N(6)-(lipoyl)lysine from octanoyl-[acyl-carrier-protein]
Member: Lipoyl synthase, gene lipA (SAR0887), UniProt Q6GIG3, EC 2.8.1.8
  [[Fe-S] cluster scaffold protein carrying a second [4Fe-4S](2+) cluster] + N(6)-octanoyl-L-lysyl-[protein] + 2 oxidized [2Fe-2S]-[ferredoxin] + 2 S-adenosyl-L-methionine + 4 H(+) = [[Fe-S] cluster scaffold protein] + N(6)-[(R)-dihydrolipoyl]-L-lysyl-[protein] + 4 Fe(3+) + 2 hydrogen sulfide + 2 5'-deoxyadenosine + 2 L-methionine + 2 reduced [2Fe-2S]-[ferredoxin] [RHEA:16585]
  Cofactors: [4Fe-4S] cluster
  Location: Cytoplasm
  Function: Catalyzes the radical-mediated insertion of two sulfur atoms into the C-6 and C-8 positions of the octanoyl moiety bound to the lipoyl domains of lipoate-dependent enzymes, thereby converting the octanoylated domains into lipoylated derivatives.
  Evidence for the pathway: by sequence model
